Nip7: innate immunity interactions
Curated in InnateDB. Organism: Mus musculus.

- Eed interacts with Nip7 (physical association). coimmunoprecipitation, stem cell, embryo, PMID 24457600; affinity chromatography technology, PMID 24457600